N-acetylneuraminate lyase (EC 4.1.3.3): catalytic mechanism

The N-acetylneuraminate lyase (NAL) enzymes are a subfamily of the (beta/alpha)8 enzymes. They all share a common catalytic step but catalyse reactions in different biological pathways. The formation of a Schiff base between a strictly conserved lysine residue and the C2 carbon of the common keto-acid moiety of the substrate is a common feature of the group, with the NAL enzymes catalysing the aldol cleavage of N-acetylneuraminate to form N-acetylmannosine and pyruvate via the distinctive Schiff base intermediate.
Reference protein: N-acetylneuraminate lyase, nanA (P0A6L4) of Escherichia coli (strain K12)
Reaction: N-acetylneuraminate (CHEBI:35418) => aldehydo-N-acetyl-D-mannosamine (CHEBI:17122) + pyruvate (CHEBI:15361)

Catalytic residues:
- Lys165 (Lys165 in PDB 1fdy chain A, CATH 3.20.20.70): covalently attached, electron pair acceptor, electron pair donor, nucleofuge, nucleophile, proton acceptor
- Tyr137 (Tyr137 in PDB 1fdy chain A, CATH 3.20.20.70): proton acceptor, proton donor, proton relay

Mechanism proposal 1 (rating 3 of 3): The initial step is thought to be ring opening of the substrate alpha anomer. The conserved Lys165 then acts as nucleophile to the carbonyl group with concomitant proton transfer from the Lys165 nitrogen to the alcohol group of the tetrahedral intermediate. A second proton transfer results in a cationic oxonium group. The attacking nitrogen lone pair then kicks out a water molecule forming the substrate-enzyme Schiff base intermediate. A tyrosine group mediates the proton abstraction from the hydroxyl at the 4 position by the carboxylate group, leading to the formation of an enamine. Protonation at the methylene carbon then converts the enamine into an imine. Subsequent ring closure of N-acetylmannosine is spontaneous. The collapse of the enzyme-substrate intermediate is brought about by a hydrolytic water molecule which leads to the liberation of Lys165 and pyruvate.
Step 1. The reaction begins with the ring opening. Which is promoted by Lys165.
Step 2. Lys165 performs a nucleophilic attack upon C2 forming a tetrahedral intermediate.
Step 3. Water is eliminated from this intermediate and an imine is formed.
Step 4. The bond between C3 and C4 is broken releasing the linear form of the product aldehydo-N-acetyl-D-mannosamine and an enamine intermediate is formed. This is assisted by Tyr143 which acts as a proton relay.
Step 5. Aldehydo-N-acetyl-D-mannosamine is converted to its cyclic form. The enamine tautomerizes forming a new imine intermediate.
Step 6. A hydrolytic water performs a nucleophilic attack upon the imine carbon forming a tetrahedral intermediate.
Step 7. Lys165 is eliminated from the intermediate and the other product pyruvate is formed.
Chemical components: bimolecular nucleophilic addition, cyclisation, intermediate terminated, bimolecular elimination, overall product formed, native state of enzyme regenerated, proton relay, tautomerisation (not keto-enol), decyclisation, overall reactant used, schiff base formed, intermediate formation, proton transfer, intramolecular elimination
References: Structure and mechanism of a sub-family of enzymes related to N-acetylneuraminate lyase (PMID:9047371); Active site modulation in the N-acetylneuraminate lyase sub-family as revealed by the structure of the inhibitor-complexed Haemophilus influenzae enzyme (PMID:11031117); Reaction mechanism of N-acetylneuraminic acid lyase revealed by a combination of crystallography, QM/MM simulation, and mutagenesis. (PMID:24521460)
